Synj1: innate immunity interactions
Curated in InnateDB. Organism: Mus musculus.

- Eed physically associates with Synj1 (physical association). coimmunoprecipitation, stem cell, embryo, PMID 24457600